MNXR121776: CYP79D1

Reaction: L-valine (MNXM199) + a reduced flavin (MNXM728238) + O2 (MNXM735438) = N-hydroxy-L-valine (MNXM3069) + an oxidized flavin (MNXM729100) + H2O (WATER)
Not balanced or not checked.
Compounds:
- L-valine (MNXM199; chebi:57762), C5H11NO2, charge 0, SMILES CC(C)[C@H]([NH3+])C(=O)[O-]
- a reduced flavin (MNXM728238; chebi:62787), C12H11N4O2*, charge 0, SMILES [*]N1C2=CC(C)=C(C)C=C2NC2=C1NC(=O)NC2=O
- O2 (MNXM735438; chebi:15379), O2, charge 0, SMILES O=O
- N-hydroxy-L-valine (MNXM3069; chebi:61140), C5H10NO3, charge -1, SMILES CC(C)[C@H](NO)C(=O)[O-]
- an oxidized flavin (MNXM729100; chebi:60531), C12H8N4O2*, charge -1, SMILES [*]N1C2=CC(C)=C(C)C=C2N=C2C(=O)[N-]C(=O)N=C21
- H2O (WATER; mnx:WATER), H2O, charge 0, SMILES [H]O[H]

The same reaction in each source database:
- MetaCyc RXN-5063 (CYP79D1; CYP79D2; L-valine,NADPH:oxygen oxidoreductase (N-hydroxylating)): L-valine + dioxygen + a reduced [NADPH-hemoprotein reductase] => N-hydroxy-L-valine + an oxidized [NADPH-hemoprotein reductase] + H2O + H+
